Pathway figure: NADPH in Insulin Secretion from Pancreatic Beta-Cells
Paper: NADPH Dynamics: Linking Insulin Resistance and β-Cells Ferroptosis in Diabetes Mellitus. Dong-Oh Moon, et al. Int J Mol Sci. 2024 Jan;25(1). PMC10779351, F3
Possible Homo sapiens genes, matched automatically to the figure's text: G6PD, SENP1, MNT

Caption: The Role of NADPH in Insulin Secretion from Pancreatic β-Cells. This diagram provides a detailed representation of the biochemical pathways involved in insulin secretion within a pancreatic β-cell. Glucose uptake through the Glucose transporter 2 (GLUT2) transporter initiates a series of metabolic reactions, starting with glycolysis and leading to the production of ATP, which causes the closure of ATP-sensitive potassium channels and subsequent cell depolarization. This depolarization triggers the opening of voltage-gated calcium channels, allowing calcium ions to enter the cell and stimulate the exocytosis of insulin from secretory vesicles. The figure also illustrates the critical role of NADPH in this process: it is generated by the G6PD reaction in the pentose phosphate pathway and is utilized for the regeneration of GSH, with GSH facilitating insulin granule exocytosis via SENP1. Additionally, NADPH produced by NNT in mitochondria also promotes insulin release. However, NADPH is consumed by NADPH oxidase to ROS, which can inhibit the insulin secretion process. The − and + symbols represent membrane potential. Cartoon in Figure 3 was created with BioRender.com
